CMP-3-deoxy-D-manno-octulosonate biosynthesis in Francisella philomiragia subsp. philomiragia (strain ATCC 25017 / CCUG 19701 / FSC 153 / O#319-036)

Class: Nucleotide-sugar biosynthesis

Sub-pathway: CMP-3-deoxy-D-manno-octulosonate from 3-deoxy-D-manno-octulosonate and CTP
Step 1 of 1: 3-deoxy-manno-octulosonate cytidylyltransferase, gene kdsB (Fphi_1861), UniProt B0U168, EC 2.7.7.38
  3-deoxy-alpha-D-manno-oct-2-ulosonate + CTP = CMP-3-deoxy-beta-D-manno-octulosonate + diphosphate [RHEA:23448]
  Location: Cytoplasm
  Function: Activates KDO (a required 8-carbon sugar) for incorporation into bacterial lipopolysaccharide in Gram-negative bacteria.
  Evidence for the pathway: by sequence model
